Relations between molecules in a Homo sapiens pathway from NCI Pathway Interaction Database.
These relations were computed from reaction records, so a cited paper may support only one of the underlying steps.

Ca ++ affects NOS3 [PMID 10376602, 10376603, 10908731, 11425855, 11978735, 12171920 and 6 more]; PRKCA [PMID 8486706, 8903320, 9296496, 9398617, 11704645, 11940581 and 6 more]; PRKCB [PMID 8903320, 9296496, 10327068, 11704645, 12598525, 15905535]; PRKCG [PMID 9296496, 15905535].
GTP affects AKAP13 [PMID 10480888]; ARHGEF1 [PMID 9600933, 10480888, 11526402, 16595906]; F2R [PMID 7683662, 7730369, 10893235, 15023990]; PKN1 [PMID 9482732, 11238375, 16427251, 18713748]; PLCB1, PLCB3 [PMID 1328213, 8316840, 9115251, 12039967]; PLCB2 [PMID 1328213, 8316840, 9115251, 9799233, 10212262, 10766244 and 6 more]; ROCK1 [PMID 8641286, 9482732, 10364236, 10769020, 11336673, 11779461 and 14 more]; ROCK2 [PMID 8641286, 9482732, 10364236, 14528298, 16601072, 17446864 and 3 more]; TRPC6 [PMID 17079490, 17197445].
AKAP13 changes the state of RHOA [PMID 1907371, 7479768, 7721814, 7753201, 8276860, 8297393 and 110 more].
ARHGEF1 changes the state of RHOA [PMID 1907371, 7479768, 7721814, 7753201, 8276860, 8297393 and 134 more].
Each of CD247, CD3D, CD3E, CD3G changes the state of CALM1, CALM2, CALM3 [PMID 1883394, 8125934, 9846481, 10677043, 11287959, 11972023 and 13 more]; CAMK2A [PMID 1883394, 8125934, 9846481, 10677043, 10777564, 11287959 and 16 more]; CSNK1A1, NFATC3 [PMID 1883394, 8125934, 9630228, 9846481, 10677043, 11287959 and 11 more]; FKBP1A [PMID 1715244, 1883394, 8125934, 9846481, 10677043, 11287959 and 11 more]; MAPK1, MAPK3 [PMID 1330321, 1883394, 7898932, 7992057, 8125934, 8223433 and 84 more]; NFATC2 [PMID 1883394, 8125934, 9846481, 10677043, 10788511, 11030334 and 14 more]; NOS3 [PMID 1883394, 8125934, 9846481, 10677043, 11287959, 11972023 and 11 more]; PPP3CB [PMID 1883394, 8125934, 9846481, 10677043, 11287959, 11972023 and 11 more]; PRKCA [PMID 1883394, 8125934, 8486706, 8903320, 9296496, 9398617 and 21 more]; PRKCB [PMID 1883394, 8125934, 8903320, 9296496, 9846481, 10327068 and 16 more]; PRKCD [PMID 1883394, 8125934, 9846481, 10677043, 11171046, 11287959 and 12 more]; PRKCG [PMID 1883394, 8125934, 9296496, 9846481, 10677043, 11287959 and 12 more]; PRRT2 [PMID 1883394, 8125934, 9846481, 10677043, 11287959, 11532940 and 11 more]; PTK2B [PMID 1883394, 8125934, 9846481, 10677043, 11287959, 11972023 and 12 more]; PTK2 [PMID 1883394, 8125934, 9846481, 10583594, 10677043, 11287959 and 13 more]; RASGRP2 [PMID 1883394, 8125934, 9846481, 10677043, 10918068, 11287959 and 12 more]; SPHK1 [PMID 1883394, 8125934, 9846481, 10463951, 10677043, 11287959 and 11 more].
Each of CD4, CNGA3, CNGB3, FLNA, HLA-DRA, SH3BP2, TRAC, TRBC1 changes the state of CALM1, CALM2, CALM3 [PMID 1883394, 8125934, 9846481, 10677043, 11287959, 11972023 and 13 more]; CAMK2A [PMID 1883394, 8125934, 9846481, 10677043, 10777564, 11287959 and 16 more]; CSNK1A1, NFATC3 [PMID 1883394, 8125934, 9630228, 9846481, 10677043, 11287959 and 11 more]; FKBP1A [PMID 1715244, 1883394, 8125934, 9846481, 10677043, 11287959 and 11 more]; MAPK1, MAPK3 [PMID 1330321, 1883394, 7898932, 7992057, 8125934, 8223433 and 84 more]; NFATC2 [PMID 1883394, 8125934, 9846481, 10677043, 10788511, 11030334 and 14 more]; NOS3 [PMID 1883394, 8125934, 9846481, 10677043, 11287959, 11972023 and 11 more]; PPP3CB [PMID 1883394, 8125934, 9846481, 10677043, 11287959, 11972023 and 11 more]; PRKCA [PMID 1883394, 8125934, 8486706, 8903320, 9296496, 9398617 and 21 more]; PRKCB [PMID 1883394, 8125934, 8903320, 9296496, 9846481, 10327068 and 16 more]; PRKCD [PMID 1883394, 8125934, 9846481, 10677043, 11171046, 11287959 and 12 more]; PRKCG [PMID 1883394, 8125934, 9296496, 9846481, 10677043, 11287959 and 12 more]; PRRT2 [PMID 1883394, 8125934, 9846481, 10677043, 11287959, 11532940 and 11 more]; PTK2B [PMID 1883394, 8125934, 9846481, 10677043, 11287959, 11972023 and 12 more]; PTK2 [PMID 1883394, 8125934, 9846481, 10583594, 10677043, 11287959 and 11 more]; RASGRP2 [PMID 1883394, 8125934, 9846481, 10677043, 10918068, 11287959 and 12 more]; SPHK1 [PMID 1883394, 8125934, 9846481, 10463951, 10677043, 11287959 and 11 more].
Each of CNGA1, CNGB1 changes the state of CALM1 [PMID 1379636, 1883394, 2422346, 2457685, 2578616, 6122609 and 34 more]; CALM2, CALM3 [PMID 1883394, 8125934, 9846481, 10677043, 11287959, 11972023 and 13 more]; CAMK2A [PMID 1379636, 1883394, 2422346, 2457685, 2578616, 7682292 and 27 more]; CSNK1A1 [PMID 1883394, 8125934, 9630228, 9846481, 10677043, 11287959 and 11 more]; FKBP1A [PMID 1715244, 1883394, 8125934, 9846481, 10677043, 11287959 and 11 more]; MAPK1, MAPK3 [PMID 1330321, 1883394, 7898932, 7992057, 8125934, 8223433 and 84 more]; NFATC2 [PMID 1379636, 1883394, 2422346, 2457685, 2578616, 7682292 and 28 more]; NFATC3 [PMID 1379636, 1883394, 2422346, 2457685, 2578616, 7682292 and 25 more]; NOS3 [PMID 1883394, 8125934, 9846481, 10677043, 11287959, 11972023 and 11 more]; PPP3CB [PMID 1379636, 1883394, 2422346, 2457685, 2578616, 7682292 and 29 more]; PRKCA [PMID 1379636, 1883394, 2422346, 2457685, 2578616, 7682292 and 36 more]; PRKCB [PMID 1379636, 1883394, 2422346, 2457685, 2578616, 7682292 and 30 more]; PRKCD [PMID 1379636, 1883394, 2422346, 2457685, 2578616, 7682292 and 22 more]; PRKCG [PMID 1883394, 8125934, 9296496, 9846481, 10677043, 11287959 and 12 more]; PRRT2 [PMID 1883394, 8125934, 9846481, 10677043, 11287959, 11532940 and 11 more]; PTK2B [PMID 1883394, 8125934, 9846481, 10677043, 11287959, 11972023 and 12 more]; PTK2 [PMID 1883394, 8125934, 9846481, 10583594, 10677043, 11287959 and 11 more]; RASGRP2 [PMID 1379636, 1883394, 2422346, 2457685, 2578616, 7682292 and 27 more]; SPHK1 [PMID 1883394, 8125934, 9846481, 10463951, 10677043, 11287959 and 11 more].
Each of DNM1, DNM2 changes the state of F2R [PMID 7683662, 7730369, 10893235, 15023990].
F2 changes the state of F2RL2 [PMID 1310695, 1313429, 1328213, 1652467, 1654318, 1672265 and 8 more]; F2R [PMID 1310695, 1313429, 1328213, 1652467, 1654318, 1672265 and 11 more]; ZYX [PMID 1310695, 1313429, 1328213, 1652467, 1654318, 1672265 and 6 more].
F2R changes the state of GNA11, GNA14, GNA15, GNAQ [PMID 1328213, 7729552, 8132575, 8290554, 8458876, 8982657 and 5 more]; GNA12 [PMID 8290554, 10364236]; GNA13 [PMID 8290554, 10922491, 14528298, 17376866]; GNB1, GNG2 [PMID 1328213, 1845999, 7729552, 8132575, 8290554, 8458876 and 12 more].
F2RL2 changes the state of GNA13, GNB1, GNG2 [PMID 8290554, 10922491, 14528298, 17376866].
Each of GNA11, GNA14, GNA15, GNAQ changes the state of PLCB1, PLCB3 [PMID 1328213, 8316840, 9115251, 12039967]; PLCB2 [PMID 1328213, 8316840, 9115251, 10766244, 10779527, 12039967 and 2 more]; PRKCA [PMID 1319997, 1333955, 1644792, 2550068, 2558572, 2841328 and 42 more]; PRKCB [PMID 1319997, 1333955, 1644792, 2550068, 2558572, 2841328 and 34 more]; PRKCD [PMID 1319997, 1333955, 1644792, 2550068, 2558572, 2841328 and 43 more]; PRKCG [PMID 1319997, 1333955, 1644792, 2550068, 2558572, 2841328 and 25 more]; TRPC6 [PMID 1333955, 1644792, 2550068, 2841328, 7612269, 7890667 and 26 more].
GNA12 changes the state of AKAP13 [PMID 10480888]; ARHGEF1 [PMID 9600933, 10480888, 11526402, 16595906].
GNA13 changes the state of ARHGEF1 [PMID 9600933, 10480888, 11526402, 16595906]; RHOA [PMID 7479768, 7721814, 7753201, 8276860, 8643598, 8810315 and 91 more].
Each of GNAI1, GNAI2, GNAI3, GNAO1, GNAZ changes the state of CALM1, CALM2, CALM3 [PMID 1883394, 8125934, 9846481, 10677043, 11287959, 11972023 and 13 more]; CAMK2A [PMID 1883394, 8125934, 9846481, 10677043, 10777564, 11287959 and 16 more]; CSNK1A1, NFATC3 [PMID 1883394, 8125934, 9630228, 9846481, 10677043, 11287959 and 11 more]; FKBP1A [PMID 1715244, 1883394, 8125934, 9846481, 10677043, 11287959 and 11 more]; MAPK1, MAPK3 [PMID 1330321, 1883394, 7898932, 7992057, 8125934, 8223433 and 84 more]; NFATC2 [PMID 1883394, 8125934, 9846481, 10677043, 10788511, 11030334 and 14 more]; NOS3 [PMID 1883394, 8125934, 9846481, 10376603, 10677043, 11029403 and 18 more]; PPP3CB [PMID 1883394, 8125934, 9846481, 10677043, 11287959, 11972023 and 11 more]; PRKCA [PMID 1883394, 8125934, 8486706, 8903320, 9296496, 9398617 and 21 more]; PRKCB [PMID 1883394, 8125934, 8903320, 9296496, 9846481, 10327068 and 16 more]; PRKCD [PMID 1883394, 8125934, 9846481, 10677043, 11171046, 11287959 and 12 more]; PRKCG [PMID 1883394, 8125934, 9296496, 9846481, 10677043, 11287959 and 12 more]; PRRT2 [PMID 1883394, 8125934, 9846481, 10677043, 11287959, 11532940 and 11 more]; PTK2B [PMID 1883394, 8125934, 9846481, 10677043, 11287959, 11972023 and 12 more]; PTK2 [PMID 1883394, 8125934, 9846481, 10583594, 10677043, 10753828 and 15 more]; RASGRP2 [PMID 1883394, 8125934, 9846481, 10677043, 10918068, 11287959 and 12 more]; SPHK1 [PMID 1883394, 8125934, 9846481, 10463951, 10677043, 11287959 and 11 more].
GNB1 changes the state of PLCB1 [PMID 1328213, 8316840, 12039967, 17675482]; PLCB2 [PMID 1328213, 8316840, 10766244, 10779527, 12039967, 12716374 and 2 more]; PLCB3 [PMID 1328213, 8316840, 10669417, 12039967, 17675482].
GNG2 changes the state of PLCB1 [PMID 1328213, 8316840, 12039967, 17675482]; PLCB2 [PMID 1328213, 8316840, 10212262, 10766244, 10779527, 12039967 and 3 more]; PLCB3 [PMID 1328213, 8316840, 10669417, 12039967, 17675482].
HLA-DRB1 changes the state of CALM1, CALM2, CALM3 [PMID 1883394, 8125934, 9846481, 10677043, 11287959, 11972023 and 13 more]; CAMK2A [PMID 1883394, 8125934, 9846481, 10677043, 10777564, 11287959 and 16 more]; CSNK1A1, NFATC3 [PMID 1883394, 8125934, 9630228, 9846481, 10677043, 11287959 and 11 more]; FKBP1A [PMID 1715244, 1883394, 8125934, 9846481, 10677043, 11287959 and 11 more]; MAPK1, MAPK3 [PMID 1330321, 1883394, 7898932, 7992057, 8125934, 8223433 and 84 more]; NFATC2 [PMID 1883394, 8125934, 9846481, 10677043, 10788511, 11030334 and 14 more]; NOS3 [PMID 1883394, 8125934, 9846481, 10677043, 11287959, 11972023 and 11 more]; PPP3CB [PMID 1883394, 8125934, 9846481, 10677043, 11287959, 11972023 and 11 more]; PRKCA [PMID 1883394, 8125934, 8486706, 8903320, 9296496, 9398617 and 21 more]; PRKCB [PMID 1883394, 8125934, 8903320, 9296496, 9846481, 10327068 and 16 more]; PRKCD [PMID 1883394, 8125934, 9846481, 10677043, 11171046, 11287959 and 12 more]; PRKCG [PMID 1883394, 8125934, 9296496, 9846481, 10677043, 11287959 and 12 more]; PRRT2 [PMID 1883394, 8125934, 9846481, 10677043, 11287959, 11532940 and 11 more]; PTK2B [PMID 1883394, 8125934, 9846481, 10677043, 11287959, 11972023 and 12 more]; PTK2 [PMID 1883394, 8125934, 9388267, 9706149, 9755104, 9846481 and 22 more]; RASGRP2 [PMID 1883394, 8125934, 9846481, 10677043, 10918068, 11287959 and 12 more]; SPHK1 [PMID 1883394, 8125934, 9846481, 10463951, 10677043, 11287959 and 11 more].
IFNG changes the state of CALM1 [PMID 1883394, 8125934, 9846481, 10677043, 11287959, 11972023 and 17 more]; CALM2, CALM3 [PMID 1883394, 8125934, 9846481, 10677043, 11287959, 11972023 and 13 more]; CAMK2A [PMID 1883394, 8125934, 9846481, 10677043, 10777564, 11287959 and 16 more]; CSNK1A1, NFATC3 [PMID 1883394, 8125934, 9630228, 9846481, 10677043, 11287959 and 11 more]; FKBP1A [PMID 1715244, 1883394, 8125934, 9846481, 10677043, 11287959 and 11 more]; MAPK1, MAPK3 [PMID 1330321, 1883394, 7898932, 7992057, 8125934, 8223433 and 86 more]; NFATC2 [PMID 1883394, 8125934, 9846481, 10677043, 10788511, 11030334 and 14 more]; NOS3 [PMID 1883394, 8125934, 9846481, 10677043, 11287959, 11972023 and 13 more]; PPP3CB [PMID 1883394, 8125934, 9846481, 10677043, 11287959, 11972023 and 11 more]; PRKCA [PMID 1883394, 8125934, 8486706, 8903320, 9296496, 9398617 and 21 more]; PRKCB [PMID 1883394, 8125934, 8903320, 9296496, 9846481, 10327068 and 16 more]; PRKCD [PMID 1883394, 8125934, 9846481, 10677043, 11171046, 11287959 and 12 more]; PRKCG [PMID 1883394, 8125934, 9296496, 9846481, 10677043, 11287959 and 12 more]; PRRT2 [PMID 1883394, 8125934, 9846481, 10677043, 11287959, 11532940 and 11 more]; PTK2B [PMID 1883394, 8125934, 9846481, 10677043, 11287959, 11972023 and 12 more]; PTK2 [PMID 1883394, 8125934, 9388267, 9706149, 9755104, 9846481 and 131 more]; RASGRP2 [PMID 1883394, 8125934, 9846481, 10677043, 10918068, 11287959 and 12 more]; SPHK1 [PMID 1883394, 8125934, 9846481, 10463951, 10677043, 11287959 and 11 more].
IFNGR1 changes the state of CALM1, CALM2, CALM3 [PMID 1883394, 8125934, 9846481, 10677043, 11287959, 11972023 and 13 more]; CAMK2A [PMID 1883394, 8125934, 9846481, 10677043, 10777564, 11287959 and 16 more]; CSNK1A1, NFATC3 [PMID 1883394, 8125934, 9630228, 9846481, 10677043, 11287959 and 11 more]; FKBP1A [PMID 1715244, 1883394, 8125934, 9846481, 10677043, 11287959 and 11 more]; MAPK1, MAPK3 [PMID 1330321, 1883394, 7898932, 7992057, 8125934, 8223433 and 86 more]; NFATC2 [PMID 1883394, 8125934, 9846481, 10677043, 10788511, 11030334 and 14 more]; NOS3 [PMID 1883394, 8125934, 9846481, 10677043, 11287959, 11972023 and 11 more]; PPP3CB [PMID 1883394, 8125934, 9846481, 10677043, 11287959, 11972023 and 11 more]; PRKCA [PMID 1883394, 8125934, 8486706, 8903320, 9296496, 9398617 and 21 more]; PRKCB [PMID 1883394, 8125934, 8903320, 9296496, 9846481, 10327068 and 16 more]; PRKCD [PMID 1883394, 8125934, 9846481, 10677043, 11171046, 11287959 and 12 more]; PRKCG [PMID 1883394, 8125934, 9296496, 9846481, 10677043, 11287959 and 12 more]; PRRT2 [PMID 1883394, 8125934, 9846481, 10677043, 11287959, 11532940 and 11 more]; PTK2B [PMID 1883394, 8125934, 9846481, 10677043, 11287959, 11972023 and 12 more]; PTK2 [PMID 1883394, 8125934, 9846481, 10583594, 10677043, 11287959 and 11 more]; RASGRP2 [PMID 1883394, 8125934, 9846481, 10677043, 10918068, 11287959 and 12 more]; SPHK1 [PMID 1883394, 8125934, 9846481, 10463951, 10677043, 11287959 and 11 more].
JAK1 changes the state of CALM1, CALM2, CALM3 [PMID 1883394, 8125934, 9846481, 10677043, 11287959, 11972023 and 13 more]; CAMK2A [PMID 1883394, 8125934, 9846481, 10677043, 10777564, 11287959 and 16 more]; CSNK1A1, NFATC3 [PMID 1883394, 8125934, 9630228, 9846481, 10677043, 11287959 and 11 more]; FKBP1A [PMID 1715244, 1883394, 8125934, 9846481, 10677043, 11287959 and 11 more]; MAPK1 [PMID 1330321, 1883394, 7898932, 7992057, 8125934, 8223433 and 87 more]; MAPK3 [PMID 1330321, 1883394, 7871433, 7898932, 7992057, 8125934 and 94 more]; NFATC2 [PMID 1883394, 8125934, 9846481, 10677043, 10788511, 11030334 and 14 more]; NOS3 [PMID 1883394, 8125934, 9846481, 10677043, 11287959, 11972023 and 11 more]; PPP3CB [PMID 1883394, 8125934, 9846481, 10677043, 11287959, 11972023 and 11 more]; PRKCA [PMID 1883394, 8125934, 8486706, 8903320, 9296496, 9398617 and 21 more]; PRKCB [PMID 1883394, 7737351, 8125934, 8903320, 9296496, 9846481 and 17 more]; PRKCD [PMID 1883394, 8125934, 9846481, 10677043, 11171046, 11287959 and 12 more]; PRKCG [PMID 1883394, 8125934, 9296496, 9846481, 10677043, 11287959 and 12 more]; PRRT2 [PMID 1883394, 8125934, 9846481, 10677043, 11287959, 11532940 and 11 more]; PTK2B [PMID 1883394, 8125934, 9846481, 10677043, 11287959, 11972023 and 12 more]; PTK2 [PMID 1883394, 8125934, 9846481, 10583594, 10677043, 11287959 and 11 more]; RASGRP2 [PMID 1883394, 8125934, 9846481, 10677043, 10918068, 11287959 and 12 more]; SPHK1 [PMID 1883394, 8125934, 9846481, 10463951, 10677043, 11287959 and 11 more].
JAK2 changes the state of CALM1, CALM2, CALM3 [PMID 1883394, 8125934, 9846481, 10677043, 11287959, 11972023 and 13 more]; CAMK2A [PMID 1883394, 8125934, 9846481, 10677043, 10777564, 11287959 and 16 more]; CSNK1A1, NFATC3 [PMID 1883394, 8125934, 9630228, 9846481, 10677043, 11287959 and 11 more]; FKBP1A [PMID 1715244, 1883394, 8125934, 9846481, 10677043, 11287959 and 11 more]; MAPK1 [PMID 1330321, 1883394, 7651428, 7898932, 7992057, 8125934 and 918 more]; MAPK3 [PMID 1330321, 1835084, 1883394, 7535768, 7651428, 7687743 and 1053 more]; NFATC2 [PMID 1883394, 8125934, 9846481, 10677043, 10788511, 11030334 and 14 more]; NOS3 [PMID 1883394, 8125934, 9846481, 10677043, 11287959, 11972023 and 11 more]; PPP3CB [PMID 1883394, 8125934, 9846481, 10677043, 11287959, 11972023 and 11 more]; PRKCA [PMID 1883394, 7612269, 8034732, 8125934, 8486706, 8903320 and 27 more]; PRKCB [PMID 1883394, 7612269, 8034732, 8125934, 8903320, 9296496 and 22 more]; PRKCD [PMID 1883394, 7499357, 7612269, 8034732, 8125934, 8749392 and 28 more]; PRKCG [PMID 1883394, 8125934, 9296496, 9846481, 10677043, 11287959 and 12 more]; PRRT2 [PMID 1883394, 8125934, 9846481, 10677043, 11287959, 11532940 and 11 more]; PTK2B [PMID 1883394, 8125934, 9846481, 10677043, 11287959, 11972023 and 12 more]; PTK2 [PMID 1883394, 8125934, 9846481, 10583594, 10677043, 10753828 and 15 more]; RASGRP2 [PMID 1883394, 7612269, 8034732, 8125934, 9846481, 10677043 and 20 more]; SPHK1 [PMID 1883394, 8125934, 9846481, 10463951, 10677043, 11287959 and 11 more].
LCK changes the state of CALM1, CALM2, CALM3 [PMID 1708307, 1883394, 8125934, 8316840, 8903320, 9115251 and 31 more]; CAMK2A [PMID 1883394, 8125934, 9846481, 10677043, 10777564, 11287959 and 16 more]; CSNK1A1, NFATC3 [PMID 1883394, 8125934, 9630228, 9846481, 10677043, 11287959 and 11 more]; FKBP1A [PMID 1715244, 1883394, 8125934, 9846481, 10677043, 11287959 and 11 more]; MAPK1 [PMID 1330321, 1883394, 7499846, 7898932, 7992057, 8125934 and 85 more]; MAPK3 [PMID 1330321, 1883394, 7898932, 7992057, 8125934, 8223433 and 84 more]; NFATC2 [PMID 1708307, 1883394, 8125934, 8316840, 8903320, 9115251 and 32 more]; NOS3 [PMID 1883394, 8125934, 9846481, 10677043, 11287959, 11972023 and 11 more]; PPP3CB [PMID 1883394, 8125934, 9846481, 10677043, 11287959, 11972023 and 11 more]; PRKCA [PMID 1708307, 1883394, 8125934, 8316840, 8319594, 8486706 and 37 more]; PRKCB [PMID 1708307, 1883394, 7737351, 8125934, 8316840, 8319594 and 34 more]; PRKCD [PMID 1708307, 1883394, 7935392, 8125934, 8316840, 8319594 and 38 more]; PRKCG [PMID 1708307, 1883394, 8125934, 8316840, 8319594, 8903320 and 31 more]; PRRT2 [PMID 1708307, 1883394, 8125934, 8316840, 8903320, 9115251 and 30 more]; PTK2B [PMID 1883394, 8125934, 9846481, 10677043, 11287959, 11972023 and 12 more]; PTK2 [PMID 1883394, 8125934, 9846481, 10446041, 10583594, 10677043 and 17 more]; RASGRP2 [PMID 1708307, 1883394, 8125934, 8316840, 8903320, 9115251 and 30 more]; SPHK1 [PMID 1883394, 8125934, 9846481, 10463951, 10677043, 11287959 and 11 more].
Each of ORAI1, TRPC3 changes the state of CALM1 [PMID 1309948, 1883394, 2457808, 2844759, 5961668, 6122609 and 83 more]; CALM2, CALM3 [PMID 1883394, 8125934, 9846481, 10677043, 11287959, 11972023 and 13 more]; CAMK2A [PMID 1883394, 8125934, 9846481, 10677043, 10777564, 11287959 and 16 more]; CSNK1A1 [PMID 1883394, 8125934, 9630228, 9846481, 10677043, 11287959 and 11 more]; FKBP1A [PMID 1715244, 1883394, 8125934, 9846481, 10677043, 11287959 and 11 more]; MAPK1, MAPK3 [PMID 1330321, 1883394, 7898932, 7992057, 8125934, 8223433 and 84 more]; NFATC2 [PMID 1309948, 1883394, 2457808, 2844759, 5961668, 6218823 and 74 more]; NFATC3 [PMID 1309948, 1883394, 2457808, 2844759, 5961668, 6218823 and 71 more]; NOS3 [PMID 1883394, 8125934, 9846481, 10677043, 11287959, 11972023 and 11 more]; PPP3CB [PMID 1309948, 1883394, 2457808, 2844759, 5961668, 6218823 and 75 more]; PRKCA [PMID 1309948, 1883394, 2457808, 2844759, 5961668, 6218823 and 82 more]; PRKCB [PMID 1309948, 1883394, 2457808, 2844759, 5961668, 6218823 and 76 more]; PRKCD [PMID 1309948, 1883394, 2457808, 2844759, 5961668, 6218823 and 68 more]; PRKCG [PMID 1883394, 8125934, 9296496, 9846481, 10677043, 11287959 and 12 more]; PRRT2 [PMID 1883394, 8125934, 9846481, 10677043, 11287959, 11532940 and 11 more]; PTK2B [PMID 1883394, 8125934, 9846481, 10677043, 11287959, 11972023 and 12 more]; PTK2 [PMID 1883394, 8125934, 9846481, 10583594, 10677043, 11287959 and 11 more]; RASGRP2 [PMID 1309948, 1883394, 2457808, 2844759, 5961668, 6218823 and 73 more]; SPHK1 [PMID 1883394, 8125934, 9846481, 10463951, 10677043, 11287959 and 11 more].
Each of PLCB1, PLCB2, PLCB3 changes the state of PRKCA [PMID 1319997, 1333955, 1374290, 1376928, 1599430, 1644792 and 68 more]; PRKCB [PMID 1319997, 1333955, 1374290, 1376928, 1599430, 1644792 and 60 more]; PRKCD [PMID 1319997, 1333955, 1374290, 1376928, 1599430, 1644792 and 69 more]; PRKCG [PMID 1319997, 1333955, 1374290, 1376928, 1599430, 1644792 and 51 more].
PRKCA changes the state of RHOA [PMID 17197445].
PRKCD changes the state of NOS3 [PMID 17210830, 19105596, 25523949].
PRKCQ changes the state of CALM1, CALM2, CALM3 [PMID 1883394, 8125934, 9846481, 10677043, 11287959, 11972023 and 13 more]; CAMK2A [PMID 1883394, 8125934, 9846481, 10677043, 10777564, 11287959 and 16 more]; CSNK1A1, NFATC3 [PMID 1883394, 8125934, 9630228, 9846481, 10677043, 11287959 and 11 more]; FKBP1A [PMID 1715244, 1883394, 8125934, 9846481, 10677043, 11287959 and 11 more]; MAPK1, MAPK3 [PMID 1330321, 1381507, 1883394, 7898932, 7992057, 8125934 and 88 more]; NFATC2 [PMID 1883394, 8125934, 9846481, 10677043, 10788511, 11030334 and 14 more]; NOS3 [PMID 1883394, 8125934, 9846481, 10677043, 11287959, 11972023 and 11 more]; PPP3CB [PMID 1883394, 8125934, 9846481, 10677043, 11287959, 11972023 and 11 more]; PRKCA [PMID 1883394, 8125934, 8486706, 8903320, 9296496, 9398617 and 21 more]; PRKCB [PMID 1883394, 8125934, 8903320, 9296496, 9846481, 10327068 and 16 more]; PRKCD [PMID 1883394, 8125934, 9846481, 10677043, 11171046, 11287959 and 12 more]; PRKCG [PMID 1883394, 8125934, 9296496, 9846481, 10677043, 11287959 and 12 more]; PRRT2 [PMID 1883394, 8125934, 9846481, 10677043, 11287959, 11532940 and 11 more]; PTK2B [PMID 1883394, 8125934, 9846481, 10677043, 11287959, 11972023 and 13 more]; PTK2 [PMID 1883394, 8125934, 9846481, 10583594, 10677043, 11287959 and 11 more]; RASGRP2 [PMID 1883394, 8125934, 9846481, 10677043, 10918068, 11287959 and 12 more]; SPHK1 [PMID 1883394, 8125934, 9846481, 10463951, 10677043, 11287959 and 11 more].
RHOA changes the state of PKN1 [PMID 9482732, 10753910, 11238375, 12783890, 16427251, 18713748 and 1 more]; ROCK1 [PMID 8641286, 9482732, 10364236, 10769020, 11336673, 11779461 and 14 more]; ROCK2 [PMID 8641286, 9482732, 10364236, 14528298, 16601072, 17446864 and 3 more].
ROCK1 changes the state of MYL2 [PMID 8662509, 8702756, 11307824, 14528298, 15882626, 16030252 and 2 more].
Each of SNX1, SNX2 changes the state of F2R [PMID 7961693, 8390469, 12058063, 16407403].
TRPC6 changes the state of CALM1 [PMID 1309948, 1883394, 2457808, 2844759, 5961668, 6122609 and 88 more]; CALM2, CALM3 [PMID 1883394, 8125934, 9846481, 10677043, 11287959, 11972023 and 13 more]; CAMK2A [PMID 1883394, 8125934, 9846481, 10677043, 10777564, 11287959 and 16 more]; CSNK1A1 [PMID 1883394, 8125934, 9630228, 9846481, 10677043, 11287959 and 11 more]; FKBP1A [PMID 1715244, 1883394, 8125934, 9846481, 10677043, 11287959 and 11 more]; MAPK1, MAPK3 [PMID 1330321, 1883394, 7898932, 7992057, 8125934, 8223433 and 84 more]; NFATC2 [PMID 1309948, 1883394, 2457808, 2844759, 5961668, 6218823 and 74 more]; NFATC3 [PMID 1309948, 1883394, 2457808, 2844759, 5961668, 6218823 and 71 more]; NOS3 [PMID 1883394, 8125934, 9846481, 10677043, 11287959, 11972023 and 11 more]; PPP3CB [PMID 1309948, 1883394, 2457808, 2844759, 5961668, 6218823 and 75 more]; PRKCA [PMID 1309948, 1883394, 2457808, 2844759, 5961668, 6218823 and 82 more]; PRKCB [PMID 1309948, 1883394, 2457808, 2844759, 5961668, 6218823 and 76 more]; PRKCD [PMID 1309948, 1883394, 2457808, 2844759, 5961668, 6218823 and 68 more]; PRKCG [PMID 1883394, 8125934, 9296496, 9846481, 10677043, 11287959 and 12 more]; PRRT2 [PMID 1883394, 8125934, 9846481, 10677043, 11287959, 11532940 and 11 more]; PTK2B [PMID 1883394, 8125934, 9846481, 10677043, 11287959, 11972023 and 12 more]; PTK2 [PMID 1883394, 8125934, 9846481, 10583594, 10640419, 10677043 and 17 more]; RASGRP2 [PMID 1309948, 1883394, 2457808, 2844759, 5961668, 6218823 and 73 more]; SPHK1 [PMID 1883394, 8125934, 9846481, 10463951, 10677043, 11287959 and 11 more].
TRPV6 changes the state of CALM1 [PMID 1309948, 1883394, 2457808, 2844759, 5961668, 6122609 and 89 more]; CALM2, CALM3 [PMID 1883394, 8125934, 9846481, 10677043, 11287959, 11972023 and 13 more]; CAMK2A [PMID 1883394, 8125934, 9846481, 10677043, 10777564, 11287959 and 16 more]; CSNK1A1 [PMID 1883394, 8125934, 9630228, 9846481, 10677043, 11287959 and 11 more]; FKBP1A [PMID 1715244, 1883394, 8125934, 9846481, 10677043, 11287959 and 11 more]; MAPK1, MAPK3 [PMID 1330321, 1883394, 7898932, 7992057, 8125934, 8223433 and 84 more]; NFATC2 [PMID 1309948, 1883394, 2457808, 2844759, 5961668, 6218823 and 74 more]; NFATC3 [PMID 1309948, 1883394, 2457808, 2844759, 5961668, 6218823 and 71 more]; NOS3 [PMID 1883394, 8125934, 9846481, 10677043, 11287959, 11972023 and 11 more]; PPP3CB [PMID 1309948, 1883394, 2457808, 2844759, 5961668, 6218823 and 75 more]; PRKCA [PMID 1309948, 1883394, 2457808, 2844759, 5961668, 6218823 and 82 more]; PRKCB [PMID 1309948, 1883394, 2457808, 2844759, 5961668, 6218823 and 76 more]; PRKCD [PMID 1309948, 1883394, 2457808, 2844759, 5961668, 6218823 and 69 more]; PRKCG [PMID 1883394, 8125934, 9296496, 9846481, 10677043, 11287959 and 12 more]; PRRT2 [PMID 1883394, 8125934, 9846481, 10677043, 11287959, 11532940 and 11 more]; PTK2B [PMID 1883394, 8125934, 9846481, 10677043, 11287959, 11972023 and 12 more]; PTK2 [PMID 1883394, 8125934, 9846481, 10583594, 10640419, 10677043 and 51 more]; RASGRP2 [PMID 1309948, 1883394, 2457808, 2844759, 5961668, 6218823 and 73 more]; SPHK1 [PMID 1883394, 8125934, 9846481, 10463951, 10677043, 11287959 and 11 more].
ZAP70 changes the state of CALM1, CALM2, CALM3 [PMID 1708307, 1883394, 8125934, 8316840, 8903320, 9115251 and 31 more]; CAMK2A [PMID 1883394, 8125934, 9846481, 10677043, 10777564, 11287959 and 16 more]; CSNK1A1, NFATC3 [PMID 1883394, 8125934, 9630228, 9846481, 10677043, 11287959 and 11 more]; FKBP1A [PMID 1715244, 1883394, 8125934, 9846481, 10677043, 11287959 and 11 more]; MAPK1, MAPK3 [PMID 1330321, 1883394, 7898932, 7992057, 8125934, 8223433 and 84 more]; NFATC2 [PMID 1708307, 1883394, 8125934, 8316840, 8903320, 9115251 and 32 more]; NOS3 [PMID 1883394, 8125934, 9846481, 10677043, 11287959, 11972023 and 11 more]; PPP3CB [PMID 1883394, 8125934, 9846481, 10677043, 11287959, 11972023 and 11 more]; PRKCA [PMID 1708307, 1883394, 8125934, 8316840, 8319594, 8486706 and 37 more]; PRKCB [PMID 1708307, 1883394, 8125934, 8316840, 8319594, 8903320 and 33 more]; PRKCD [PMID 1708307, 1883394, 7935392, 8125934, 8316840, 8319594 and 37 more]; PRKCG [PMID 1708307, 1883394, 8125934, 8316840, 8319594, 8903320 and 31 more]; PRRT2 [PMID 1708307, 1883394, 8125934, 8316840, 8903320, 9115251 and 30 more]; PTK2B [PMID 1883394, 8125934, 9846481, 10677043, 11287959, 11972023 and 12 more]; PTK2 [PMID 1883394, 8125934, 9846481, 10583594, 10677043, 11287959 and 11 more]; RASGRP2 [PMID 1708307, 1883394, 8125934, 8316840, 8903320, 9115251 and 30 more]; SPHK1 [PMID 1883394, 8125934, 9846481, 10463951, 10677043, 11287959 and 11 more].
ZYX changes the state of VASP [PMID 10660044, 14647292, 16613855, 18413140, 19690217].
GRK3 controls phosphorylation of F2R [PMID 7961693, 8288570, 8955127, 10861009, 10893235].
PRKCA controls phosphorylation of ARHGDIA [PMID 17197445, 17636025, 20166139, 20363803, 20472934, 21712546 and 13 more].
PRKCD controls phosphorylation of NOS3 [PMID 17210830].
ROCK1 controls phosphorylation of MYL2 [PMID 8662509, 8702756, 11307824, 14528298, 19625450].
ROCK2 controls phosphorylation of MYL2 [PMID 8662509, 8702756, 11307824, 14528298, 19625450, 19764811 and 2 more].
Each of DNM1, DNM2 controls transport of F2R [PMID 7683662, 7730369, 10893235, 15023990].
F2 controls transport of F2R [PMID 1672265, 7730369, 7961693, 8390469].
Each of SNX1, SNX2 controls transport of F2R [PMID 7961693, 8390469, 12058063, 16407403].
ZYX controls transport of VASP [PMID 19690217].
Each of PLCB1, PLCB2, PLCB3 controls production of 1D-myo-inositol 1,4,5-trisphosphate [PMID 1319997, 1328213, 1708307, 2558572, 3144974, 7683662 and 35 more].
Each of CD247, CD3D, CD3E, CD3G, CD4, CNGA1, CNGA3, CNGB1, CNGB3, FLNA, GNAI1, GNAI2, GNAI3, GNAO1, GNAZ, HLA-DRA, HLA-DRB1, IFNG, IFNGR1, JAK1, JAK2, LCK, ORAI1, PRKCQ, SH3BP2, TRAC, TRBC1, TRPC3, TRPC6, TRPV6, ZAP70 controls transport of the chemical Ca ++ [PMID 1883394, 8125934, 9846481, 10677043, 11287959, 11972023 and 10 more].
Found in complexes with one another: GNB1, GNG2, PIK3CA, PIK3R1 [PMID 7972043, 9238069, 10372961, 10508235, 10518015, 11114738 and 15 more].
Found in complexes with one another: GNA11, GNB1, GNG2 [PMID 15004227].
Found in complexes with one another: GNA12, GNB1, GNG2.
Found in complexes with one another: GNA13, GNB1, GNG2.
Found in complexes with one another: GNA14, GNB1, GNG2.
Found in complexes with one another: GNA15, GNB1, GNG2.
Found in complexes with one another: GNAI1, GNB1, GNG2 [PMID 25733868].
Found in complexes with one another: GNAI2, GNB1, GNG2 [PMID 16172123].
Found in complexes with one another: GNAI3, GNB1, GNG2.
Found in complexes with one another: GNAO1, GNB1, GNG2.
Found in complexes with one another: GNAQ, GNB1, GNG2 [PMID 15004227].
Found in complexes with one another: GNAZ, GNB1, GNG2.
Found in complexes with one another: ARRB1, F2R.
Found in complexes with one another: F2R, F2RL2.
Found in complexes with one another: F2R, ZYX.
Found in complexes with one another: ARHGEF1, GNA13.
Found in complexes with one another: ARHGDIA, RHOA.
Found in complexes with one another: SNX1, SNX2 [PMID 9819414, 11102511, 16732284].

Genes (84): AKAP13, ARHGDIA, ARHGEF1, ARRB1, CALM1, CALM2, CALM3, CAMK2A, CD247, CD3D, CD3E, CD3G, CD4, CNGA1, CNGA3, CNGB1, CNGB3, CSNK1A1, DNM1, DNM2, F2, F2R, F2RL2, FKBP1A, FLNA, GNA11, GNA12, GNA13, GNA14, GNA15, GNAI1, GNAI2, GNAI3, GNAO1, GNAQ, GNAZ, GNB1, GNG2, GRK3, HLA-DRA, HLA-DRB1, IFNG, IFNGR1, JAK1, JAK2, LCK, MAPK1, MAPK3, MYL2, NFATC2, NFATC3, NOS3, ORAI1, PIK3CA, PIK3R1, PKN1, PLCB1, PLCB2, PLCB3, PPP3CB, PRKCA, PRKCB, PRKCD, PRKCG, PRKCQ, PRRT2, PTK2, PTK2B, RASGRP2, RHOA, ROCK1, ROCK2, SH3BP2, SNX1, SNX2, SPHK1, TRAC, TRBC1, TRPC3, TRPC6, TRPV6, VASP, ZAP70, ZYX
Small molecules (3): 1D-myo-inositol 1,4,5-trisphosphate; Ca ++; GTP

Pathway: PAR1-mediated thrombin signaling events